Pathway figure: Modeling Phenotypic Metabolic Adaptations of Mycobacterium tuberculosis H37Rv under Hypoxia
Paper: Modeling Phenotypic Metabolic Adaptations of Mycobacterium tuberculosis H37Rv under Hypoxia. Xin Fang, et al. PLoS Comput Biol. 2012 Sep;8(9):e1002688. PMC3441462, F1

Caption: Construction of the altered metabolic state used gene expression data to constrain and alter the reference fluxes obtained from a metabolic network compatible with the reference condition. The example network contained six metabolites (A–F), two uptake reactions, six enzymatic reactions, and one biomass reaction. In the reference condition, the biomass function contained equal amounts of metabolites E and F, set to 1.0 millimoles per gram dry weight of the organism (mmol/gDW), and the uptake rates for the metabolites A and B were each assigned an upper limit of 2.0 mmol/(h·gDW). In Step I, we obtained the minimum and maximum fluxes under the optimal biomass production rate via flux variability analysis and calculated the average normalized flux for the reference metabolic network. In Step II, the gene expression ratios were mapped to their corresponding reactions. In Step III, we initially set constraints for reactions that were associated with altered gene expression values. These constraints were based on the normalized reference network with the biomass production rate set to one and resulted in increased normalized fluxes through reactions related to up-regulated genes (reactions A→B and D→F) and decreased fluxes related to down-regulated genes (reaction C→D). Because biological activities other than gene transcription can influence reaction fluxes, we introduced a set of non-negative slack variables (L1, L2, and L3) to account for possible violations of the constraints. In Step IV, we further performed a number of optimizations subject to the constraints from the previous step and obtained a new minimum and maximum normalized flux for each reaction. We first minimized the overall violation of the developed constraints in the form of the sum of the slack variables (highest priority). We then minimized the modifications in the biomass objective function and those in the upper limits of metabolite uptakes (medium priority), and, last, we minimized and maximized each reaction flux (lowest priority). Finally, in Step V, we constructed the new metabolic state by calculating the new average normalized flux for each reaction as the mean of its new minimum and maximum fluxes. This metabolic state was representative of the new condition and in this case was associated with altered uptake rates, pathway preferences, and an altered biomass composition.
